# UTP phosphohydrolase
KEGG reaction R00159

Equation
UTP + H2O <=> UDP + Orthophosphate

Compounds
H2O (C00001, H2O)
Orthophosphate (C00009, H3PO4)
UDP (C00015, C9H14N2O12P2)
UTP (C00075, C9H15N2O15P3)

Substrate-product pairs
UDP / UTP (RC00002)

Pathways
Pyrimidine metabolism (map00240)
Metabolic pathways (map01100)
Nucleotide metabolism (map01232)

Enzymes
thymidine-triphosphatase (EC 3.6.1.39)
apyrase (EC 3.6.1.5)

Orthologs
apyrase (ENTPD1_3_8, CD39, K01510): human ENTPD8, ENTPD1, ENTPD3; Arabidopsis AT1G14230, AT1G14240, AT1G14250, AT2G02970
apyrase (APY, K14641): Arabidopsis APY1, APY2
Golgi apyrase (YND1, K14642): budding yeast YND1

Cross-references
RHEA: 64903
